One subsystem of iCBG21FR (BioModels MODEL2102050001), a genome-scale metabolic model of Corynebacterium glutamicum ATCC 13032: 68 reactions and 59 genes.

- ATP + Acetate ⇌ ADP + Acetyl phosphate in the cytosol. Acetate kinase (EC 2.7.2.15, 2.7.2.1), encoded by lcl_NC_006958_1_prot_WP_003853648_1_2634 or lcl_NC_006958_1_prot_WP_003862874_1_2627. Rhea 11354, 11355; KEGG R00315; MetaNetX MNXR95269.
- ATP + AMP ⇌ 2 ADP in the cytosol. Adenylate kinase (EC 2.7.4.3), encoded by lcl_NC_006958_1_prot_WP_003854403_1_537. Rhea 12976, 12975; KEGG R00127; MetaNetX MNXR95450.
- GTP + AMP ⇌ GDP + ADP in the cytosol. Adentylate kinase (GTP) (EC 2.7.4.4, 2.7.4.10), encoded by lcl_NC_006958_1_prot_WP_003854403_1_537. Rhea 29863, 29864; MetaNetX MNXR95452.
- 10-Formyltetrahydrofolate + 5-Amino-1-(5-Phospho-D-ribosyl)imidazole-4-carboxamide ⇌ 5-Formamido-1-(5-phospho-D-ribosyl)imidazole-4-carboxamide + 5,6,7,8-Tetrahydrofolate in the cytosol. Phosphoribosylaminoimidazolecarboxamide formyltransferase (EC 2.1.2.3), encoded by lcl_NC_006958_1_prot_WP_011013935_1_837. Rhea 22193, 22192; KEGG R04560; MetaNetX MNXR95639.
- H2O + IMP ⇌ 5-Formamido-1-(5-phospho-D-ribosyl)imidazole-4-carboxamide in the cytosol. IMP cyclohydrolase (EC 2.1.2.3, 3.5.4.10), encoded by lcl_NC_006958_1_prot_WP_011013935_1_837. Rhea 18445, 18446; KEGG R01127; MetaNetX MNXR100783.
- H2O + AMP → Adenine + Alpha-D-Ribose 5-phosphate in the cytosol. AMP nucleosidase (EC 3.2.2.4), encoded by lcl_NC_006958_1_prot_WP_011013386_1_96. MetaNetX MNXR95827.
- 5-Phospho-alpha-D-ribose 1-diphosphate + Adenine → AMP + Diphosphate in the cytosol. Adenine phosphoribosyltransferase (EC 2.4.2.8, 2.4.2.7), encoded by lcl_NC_006958_1_prot_WP_011014514_1_1607. Rhea 16611, 16610; KEGG R00190; MetaNetX MNXR95482.
- ATP + Alpha-D-Ribose 5-phosphate ⇌ 5-Phospho-alpha-D-ribose 1-diphosphate + AMP + H+ in the cytosol. Phosphoribosylpyrophosphate synthetase (EC 2.7.6.1), encoded by lcl_NC_006958_1_prot_WP_003860060_1_916. MetaNetX MNXR103215.
- 5-Phospho-alpha-D-ribose 1-diphosphate + L-Glutamine + H2O → L-Glutamate + 5-Phospho-beta-D-ribosylamine + Diphosphate in the cytosol. Glutamine phosphoribosyldiphosphate amidotransferase (EC 2.4.2.14), encoded by lcl_NC_006958_1_prot_WP_011014877_1_1989 or lcl_NC_006958_1_prot_WP_011265975_1_2464. Rhea 14906, 14907; KEGG R01072; MetaNetX MNXR100287.
- ATP + Glycine + 5-Phospho-beta-D-ribosylamine ⇌ N1-(5-Phospho-D-ribosyl)glycinamide + H+ + ADP + Phosphate in the cytosol. Phosphoribosylglycinamide synthase (EC 6.3.4.13), encoded by lcl_NC_006958_1_prot_WP_003863105_1_2479. KEGG R04144; MetaNetX MNXR103139.
- ATP + Formate + N1-(5-Phospho-D-ribosyl)glycinamide → N2-Formyl-N1-(5-phospho-D-ribosyl)glycinamide + Phosphate + H+ + ADP in the cytosol. GAR transformylase-T (EC 2.1.2.-), encoded by lcl_NC_006958_1_prot_WP_003853648_1_2634. Rhea 24830, 24829; KEGG R06974; MetaNetX MNXR100042.
- ATP + N2-Formyl-N1-(5-phospho-D-ribosyl)glycinamide + L-Glutamine + H2O → L-Glutamate + H+ + Phosphate + 2-(Formamido)-N1-(5-phospho-D-ribosyl)acetamidine + ADP in the cytosol. Phosphoribosylformylglycinamidine synthase (EC 6.3.5.3), encoded by lcl_NC_006958_1_prot_WP_003863118_1_2469 and lcl_NC_006958_1_prot_WP_011015233_1_2468. Rhea 17129, 17131; MetaNetX MNXR138721.
- ATP + 2-(Formamido)-N1-(5-phospho-D-ribosyl)acetamidine → 5-amino-1-(5-phospho-D-ribosyl)imidazole + 2 H+ + ADP + Phosphate in the cytosol. Phosphoribosylaminoimidazole synthase (EC 6.3.3.1), encoded by lcl_NC_006958_1_prot_WP_003863129_1_2463. Rhea 23035, 23034; MetaNetX MNXR138720.
- 5-amino-1-(5-phospho-D-ribosyl)imidazole + CO2 ⇌ 5-amino-1-(5-phospho-D-ribosyl)imidazole-4-carboxylate + H+ in the cytosol. Phosphoribosylaminoimidazole carboxylase (EC 4.1.1.21), encoded by lcl_NC_006958_1_prot_WP_003858249_1_691 or (lcl_NC_006958_1_prot_WP_003858249_1_691 and lcl_NC_006958_1_prot_WP_011265608_1_688) or (lcl_NC_006958_1_prot_WP_003863574_1_721 and lcl_NC_006958_1_prot_WP_011265608_1_688). Rhea 10793, 10794; MetaNetX MNXR95646.
- ATP + 5-amino-1-(5-phospho-D-ribosyl)imidazole-4-carboxylate + L-Aspartate → (S)-2-[5-Amino-1-(5-phospho-D-ribosyl)imidazole-4-carboxamido]succinate + H+ + ADP + Phosphate in the cytosol. Phosphoribosylaminoimidazolesuccinocarboxamide synthase (EC 6.3.2.6), encoded by lcl_NC_006958_1_prot_WP_003863110_1_2476. Rhea 22629, 22628; KEGG R04591; MetaNetX MNXR108987.
- ATP + N2-Formyl-N1-(5-phospho-D-ribosyl)glycinamide + L-Glutamine + H2O → ADP + 2-(Formamido)-N1-(5-phospho-D-ribosyl)acetamidine + L-Glutamate + 2 H+ + Phosphate in the cytosol. Phosphoribosylformylglycinamidine synthase (EC 6.3.5.3), encoded by lcl_NC_006958_1_prot_WP_003854010_1_2470. Rhea 17129, 17131; MetaNetX MNXR138721.
- 5-Phospho-alpha-D-ribose 1-diphosphate + Hypoxanthine → Diphosphate + IMP in the cytosol. Hypoxanthine phosphoribosyltransferase (Hypoxanthine) (EC 2.4.2.8), encoded by lcl_NC_006958_1_prot_WP_003856205_1_1427 or lcl_NC_006958_1_prot_WP_006285928_1_2572. Rhea 17973, 17975; KEGG R01132; MetaNetX MNXR100752.
- GTP + L-Aspartate + IMP → Phosphate + GDP + 2 H+ + N6-(1,2-Dicarboxyethyl)-AMP in the cytosol. Adenylosuccinate synthase (EC 6.3.4.4), encoded by lcl_NC_006958_1_prot_WP_011015361_1_2640. Rhea 15756, 15753; KEGG R01135; MetaNetX MNXR95495.
- IMP + H2O + NAD+ → NADH + H+ + Xanthosine 5'-phosphate in the cytosol. IMP dehydrogenase (EC 1.1.1.205), encoded by lcl_NC_006958_1_prot_WP_011013757_1_584 and lcl_NC_006958_1_prot_WP_011013758_1_585 and lcl_NC_006958_1_prot_WP_011015302_1_2554. Rhea 11711, 11710; KEGG R01130; MetaNetX MNXR100830.
- ATP + Xanthosine 5'-phosphate + L-Glutamine + H2O → L-Glutamate + GMP + AMP + 2 H+ + Diphosphate in the cytosol. GMP synthase (EC 6.3.5.2), encoded by lcl_NC_006958_1_prot_WP_011013761_1_588. Rhea 11682, 11683; KEGG R01231; MetaNetX MNXR100384.
- GMP + ATP ⇌ GDP + ADP in the cytosol. Guanylate kinase (GMP:ATP) (EC 2.7.4.8), encoded by lcl_NC_006958_1_prot_WP_003855988_1_1561. Rhea 20780, 20781; KEGG R00332; MetaNetX MNXR100144.
- H2O + Cytidine → Cytosine + D-Ribose in the cytosol. Cytidine hydrolase (EC 3.2.2.3, 3.2.2.8), encoded by lcl_NC_006958_1_prot_WP_011014308_1_1324 or lcl_NC_006958_1_prot_WP_011014797_1_1875. Rhea 27961, 27960; KEGG R02137; MetaNetX MNXR97040.
- ATP + GTP → H+ + AMP + Guanosine 3'-diphosphate 5'-triphosphate in the cytosol. GTP diphosphokinase (EC 2.7.6.5), encoded by lcl_NC_006958_1_prot_1142 or lcl_NC_006958_1_prot_WP_011265777_1_1606. Rhea 22089, 22088; KEGG R00429; MetaNetX MNXR100457.
- GTP + 2 H2O → 2 H+ + GMP + 2 Phosphate in the cytosol. GTP diphosphohydrolase (EC 3.6.1.5), encoded by lcl_NC_006958_1_prot_WP_011265777_1_1606. MetaNetX MNXR100458.
- H2O + Inosine → Hypoxanthine + D-Ribose in the cytosol. Inosine hydrolase (EC 3.2.2.1, 3.2.2.2, 3.2.2.8), encoded by lcl_NC_006958_1_prot_WP_011015421_1_2707. Rhea 16659, 16658; KEGG R01770; MetaNetX MNXR100844.
- GDP + ATP ⇌ GTP + ADP in the cytosol. Nucleoside-diphosphate kinase (ATP:GDP) (EC 2.7.4.6), encoded by lcl_NC_006958_1_prot_WP_003859294_1_2253. Rhea 27689, 27688; KEGG R00330; MetaNetX MNXR96119.
- ATP + UDP ⇌ UTP + ADP in the cytosol. Nucleoside-diphosphate kinase (ATP:UDP) (EC 2.7.4.6), encoded by lcl_NC_006958_1_prot_WP_003859294_1_2253. Rhea 25100, 25101; KEGG R00156; MetaNetX MNXR101935.
- H2O + UTP → H+ + Diphosphate + UMP in the cytosol. Nucleoside triphosphate pyrophosphorylase (utp) (EC 3.6.1.8, 3.6.1.9), encoded by lcl_NC_006958_1_prot_WP_011014016_1_943. Rhea 29395, 29396; KEGG R00662; MetaNetX MNXR102055.
- ATP + CDP ⇌ ADP + CTP in the cytosol. Nucleoside-diphosphate kinase (ATP:CDP) (EC 2.7.4.6), encoded by lcl_NC_006958_1_prot_WP_003859294_1_2253. Rhea 25237, 25240; KEGG R00570; MetaNetX MNXR101936.
- H2O + CTP → H+ + CMP + Diphosphate in the cytosol. Nucleoside triphosphate pyrophosphorylase (ctp) (EC 3.6.1.65, 3.6.1.8, 3.6.1.9), encoded by lcl_NC_006958_1_prot_WP_011014016_1_943. Rhea 27765, 27764; KEGG R00515; MetaNetX MNXR102053.
- DTDP + ATP ⇌ DTTP + ADP in the cytosol. Nucleoside-diphosphate kinase (ATP:dTDP) (EC 2.7.4.6), encoded by lcl_NC_006958_1_prot_WP_003859294_1_2253. Rhea 27685, 27684; KEGG R02093; MetaNetX MNXR101937.
- H2O + DTTP → H+ + Diphosphate + DTMP in the cytosol. Nucleoside triphosphate pyrophosphorylase (dttp) (EC 3.6.1.9, 3.6.1.19), encoded by lcl_NC_006958_1_prot_WP_011014016_1_943. Rhea 28534, 28535; KEGG R11323; MetaNetX MNXR97809.
- ATP + Nicotinate D-ribonucleoside → Nicotinate D-ribonucleotide + H+ + ADP in the cytosol. Nicotinate D-ribonucleotide synthase (ATP) (EC 2.7.1.173), encoded by lcl_NC_006958_1_prot_WP_011013325_1_23. Rhea 25570, 25571; KEGG R03347; MetaNetX MNXR101960.
- H2O + NMN → N Ribosylnicotinamide + Phosphate in the cytosol. Nicotinamide ribonucleotide phosphohydrolase (EC 3.1.3.5, 3.1.3.-), encoded by lcl_NC_006958_1_prot_WP_011013325_1_23. Rhea 30815, 30818; KEGG R02323; MetaNetX MNXR101970.
- UMP + H2O → Uridine + Phosphate in the periplasm. 5'-nucleotidase (UMP) (EC 3.1.3.5), encoded by lcl_NC_006958_1_prot_WP_011013569_1_324. Rhea 29360, 29361; KEGG R00963; MetaNetX MNXR102032.
- XTP + H2O → Diphosphate + H+ + Xanthosine 5'-phosphate in the cytosol. Nucleoside triphosphate pyrophosphorylase (xtp) (EC 3.6.1.66, 3.6.1.-), encoded by lcl_NC_006958_1_prot_WP_011015172_1_2380. Rhea 28610, 28611; KEGG R02720; MetaNetX MNXR102051.
- GTP + H2O → GMP + Diphosphate + H+ in the cytosol. Nucleoside triphosphate pyrophosphorylase (gtp) (EC 3.6.1.8, 3.6.1.9, 3.6.1.-), encoded by lcl_NC_006958_1_prot_WP_011014016_1_943. Rhea 29391, 29392; KEGG R00426; MetaNetX MNXR102052.
- ATP + H2O → AMP + Diphosphate + H+ in the cytosol. Nucleoside triphosphate pyrophosphorylase (atp) (EC 3.6.1.8, 3.6.1.9), encoded by lcl_NC_006958_1_prot_WP_011014016_1_943. Rhea 14245, 14246; KEGG R00087; MetaNetX MNXR102054.
- GTP + H2O → Inorganic triphosphate + Guanosine in the cytosol. Nucleoside triphosphate tripolyhydrolase, encoded by lcl_NC_006958_1_prot_WP_011015002_1_2157. Rhea 30559, 30560; MetaNetX MNXR102058.
- Inorganic triphosphate + AMP ⇌ ADP + Diphosphate in the cytosol. Adenylate kinase (Inorganic triphosphate) (EC 2.7.4.3), encoded by lcl_NC_006958_1_prot_WP_003854403_1_537. MetaNetX MNXR95451.
- Inorganic triphosphate + H2O → Phosphate + H+ + Diphosphate in the cytosol. Inorganic triphosphatase (EC 3.6.1.25), encoded by lcl_NC_006958_1_prot_WP_004568167_1_950. Rhea 14160, 14157; KEGG R00138; MetaNetX MNXR103069.
- D-Glucose 1-phosphate ⇌ D-Glucose 6-phosphate in the cytosol. Phosphoglucomutase (EC 5.4.2.5, 5.4.2.8, 5.4.2.2), encoded by lcl_NC_006958_1_prot_WP_011014410_1_1465 or lcl_NC_006958_1_prot_WP_011015199_1_2420. KEGG R08639; MetaNetX MNXR102548.
- H2O + Diphosphate → H+ + 2 Phosphate in the cytosol. Inorganic diphosphatase (EC 3.6.1.1), encoded by lcl_NC_006958_1_prot_WP_004568167_1_950 or lcl_NC_006958_1_prot_WP_011014016_1_943 or lcl_NC_006958_1_prot_WP_011015320_1_2575. Rhea 24576, 24577; KEGG R00004; MetaNetX MNXR100808.
- Phosphoenolpyruvate + ADP + H+ → ATP + Pyruvate in the cytosol. Pyruvate kinase (EC 2.7.1.40), encoded by lcl_NC_006958_1_prot_WP_011014873_1_1981 or lcl_NC_006958_1_prot_WP_011015482_1_2779. Rhea 18159, 18157; KEGG R00200; MetaNetX MNXR103371.
- Glutaredoxin (reduced) + ADP → DADP + H2O + Glutaredoxin (oxidized) in the cytosol. Ribonucleoside-diphosphate reductase (ADP) (glutaredoxin), encoded by lcl_NC_006958_1_prot_WP_042383447_1_2409 or (lcl_NC_006958_1_prot_WP_011015189_1_2404 and lcl_NC_006958_1_prot_WP_042383447_1_2409). MetaNetX MNXR104061.
- ATP + DADP ⇌ DATP + ADP in the cytosol. Nucleoside-diphosphate kinase (ATP:dADP) (EC 2.7.4.6), encoded by lcl_NC_006958_1_prot_WP_003859294_1_2253. Rhea 27677, 27676; KEGG R01137; MetaNetX MNXR101940.
- DATP + H2O → DAMP + Diphosphate + H+ in the cytosol. Nucleoside triphosphate pyrophosphorylase (datp) (EC 3.6.1.9, 3.6.1.19), encoded by lcl_NC_006958_1_prot_WP_011014016_1_943. Rhea 28334, 28335; MetaNetX MNXR97173.
- GDP + Reduced thioredoxin → Oxidized thioredoxin + DGDP + H2O in the cytosol. Ribonucleoside-diphosphate reductase (GDP) (EC 1.17.4.1), encoded by lcl_NC_006958_1_prot_WP_003861174_1_2844 or (lcl_NC_006958_1_prot_WP_011015189_1_2404 and lcl_NC_006958_1_prot_WP_042383447_1_2409). KEGG R02019; MetaNetX MNXR104062.
- DGMP + ATP ⇌ ADP + DGDP in the cytosol. Deoxyguanylate kinase (dGMP:ATP) (EC 2.7.4.8, 2.7.4.13, 2.7.4.12), encoded by lcl_NC_006958_1_prot_WP_003855988_1_1561. Rhea 12697, 12699; KEGG R02090; MetaNetX MNXR97320.
- ATP + DGDP ⇌ DGTP + ADP in the cytosol. Nucleoside-diphosphate kinase (ATP:dGDP) (EC 2.7.4.6), encoded by lcl_NC_006958_1_prot_WP_003859294_1_2253. Rhea 27693, 27692; KEGG R01857; MetaNetX MNXR96118.
- DGTP + H2O → DGMP + H+ + Diphosphate in the cytosol. Nucleoside triphosphate pyrophosphorylase (dgtp) (EC 3.6.1.9, 3.6.1.-, 3.6.1.19), encoded by lcl_NC_006958_1_prot_WP_011014016_1_943. Rhea 28362, 28363; KEGG R01855; MetaNetX MNXR102049.
- DGTP + H2O → Inorganic triphosphate + Deoxyguanosine in the cytosol. Nucleoside triphosphate tripolyhydrolase (EC 3.1.5.1), encoded by lcl_NC_006958_1_prot_WP_011015002_1_2157. Rhea 15193, 15194; KEGG R01856; MetaNetX MNXR102057.
- GDP + Glutaredoxin (reduced) → H2O + Glutaredoxin (oxidized) + DGDP in the cytosol. Ribonucleoside-diphosphate reductase (GDP) (glutaredoxin), encoded by lcl_NC_006958_1_prot_WP_042383447_1_2409 or (lcl_NC_006958_1_prot_WP_011015189_1_2404 and lcl_NC_006958_1_prot_WP_042383447_1_2409). MetaNetX MNXR104063.
- CDP + Reduced thioredoxin → DCDP + Oxidized thioredoxin + H2O in the cytosol. Ribonucleoside-diphosphate reductase (CDP) (EC 1.17.4.1), encoded by lcl_NC_006958_1_prot_WP_003861174_1_2844 or lcl_NC_006958_1_prot_WP_042383447_1_2409 or (lcl_NC_006958_1_prot_WP_011015189_1_2404 and lcl_NC_006958_1_prot_WP_042383447_1_2409). KEGG R02024; MetaNetX MNXR104064.
- DCDP + ATP ⇌ DCTP + ADP in the cytosol. Nucleoside-diphosphate kinase (ATP:dCDP) (EC 2.7.4.6), encoded by lcl_NC_006958_1_prot_WP_003859294_1_2253. Rhea 27679, 27678; KEGG R02326; MetaNetX MNXR101939.
- DCTP + H2O → H+ + Diphosphate + DCMP in the cytosol. Nucleoside triphosphate pyrophosphorylase (dctp) (EC 3.6.1.65, 3.6.1.9, 3.6.1.12), encoded by lcl_NC_006958_1_prot_WP_011014016_1_943. Rhea 22639, 22636; KEGG R01668; MetaNetX MNXR97203.
- Glutaredoxin (reduced) + CDP → DCDP + H2O + Glutaredoxin (oxidized) in the cytosol. Ribonucleoside-diphosphate reductase (CDP) (glutaredoxin), encoded by lcl_NC_006958_1_prot_WP_042383447_1_2409 or (lcl_NC_006958_1_prot_WP_011015189_1_2404 and lcl_NC_006958_1_prot_WP_042383447_1_2409). MetaNetX MNXR104065.
- Glutaredoxin (reduced) + UDP → H2O + Glutaredoxin (oxidized) + DUDP in the cytosol. Ribonucleoside-diphosphate reductase (UDP) (glutaredoxin), encoded by lcl_NC_006958_1_prot_WP_042383447_1_2409 or (lcl_NC_006958_1_prot_WP_011015189_1_2404 and lcl_NC_006958_1_prot_WP_042383447_1_2409). MetaNetX MNXR104067.
- ATP + DUDP ⇌ ADP + DUTP in the cytosol. Nucleoside-diphosphate kinase (ATP:dUDP) (EC 2.7.4.6), encoded by lcl_NC_006958_1_prot_WP_003859294_1_2253. Rhea 28582, 28583; KEGG R02331; MetaNetX MNXR101938.
- DUTP + H2O → DUMP + H+ + Diphosphate in the cytosol. DUTP diphosphatase (EC 3.6.1.23, 3.6.1.9, 3.6.1.-), encoded by lcl_NC_006958_1_prot_WP_011014016_1_943 or lcl_NC_006958_1_prot_WP_011014744_1_1804. Rhea 10250, 10251; KEGG R02100; MetaNetX MNXR97822.
- Sulfate + ATP + H+ → Diphosphate + Adenosine 5'-phosphosulfate in the cytosol. Sulfate adenylyltransferase (EC 2.7.7.4), encoded by lcl_NC_006958_1_prot_WP_003862775_1_2685 or (lcl_NC_006958_1_prot_WP_003862775_1_2685 and lcl_NC_006958_1_prot_WP_011015403_1_2686). Rhea 18135, 18136; KEGG R00529; MetaNetX MNXR104240.
- ATP + Adenosine 5'-phosphosulfate → H+ + 3'-Phosphoadenylyl sulfate + ADP in the cytosol. Adenylyl-sulfate kinase (EC 2.7.1.25), encoded by lcl_NC_006958_1_prot_WP_011013584_1_339 or (lcl_NC_006958_1_prot_WP_003862775_1_2685 and lcl_NC_006958_1_prot_WP_011015403_1_2686). Rhea 24154, 24155; KEGG R00509; MetaNetX MNXR95159.
- ATP + Sulfate + GTP + H2O → Phosphate + GDP + Diphosphate + Adenosine 5'-phosphosulfate in the cytosol. Sulfate adenyltransferase (EC 2.7.7.4), encoded by lcl_NC_006958_1_prot_WP_003862775_1_2685 or lcl_NC_006958_1_prot_WP_011013696_1_484 or lcl_NC_006958_1_prot_WP_011013982_1_902 or (lcl_NC_006958_1_prot_WP_003862775_1_2685 and lcl_NC_006958_1_prot_WP_011015403_1_2686). MetaNetX MNXR104241.
- H2O + 2 H+ + Urea → 2 Ammonium + CO2 in the cytosol. Urease (EC 3.5.1.5), encoded by lcl_NC_006958_1_prot_WP_003857708_1_85 or lcl_NC_006958_1_prot_WP_011013378_1_87 or (lcl_NC_006958_1_prot_WP_011013377_1_86 and lcl_NC_006958_1_prot_WP_011013378_1_87) or (lcl_NC_006958_1_prot_WP_003857708_1_85 and lcl_NC_006958_1_prot_WP_011013377_1_86 and lcl_NC_006958_1_prot_WP_011013378_1_87) or (lcl_NC_006958_1_prot_WP_003857703_1_90 and lcl_NC_006958_1_prot_WP_003857708_1_85 and lcl_NC_006958_1_prot_WP_011013378_1_87 and lcl_NC_006958_1_prot_WP_011013379_1_88 and lcl_NC_006958_1_prot_WP_011013380_1_89 and lcl_NC_006958_1_prot_WP_011013381_1_91). Rhea 20560, 20557; KEGG R00131; MetaNetX MNXR105153.
- H2O + Uridine → Uracil + D-Ribose in the cytosol. Uridine hydrolase (EC 3.2.2.3), encoded by lcl_NC_006958_1_prot_WP_011014308_1_1324 or lcl_NC_006958_1_prot_WP_011014797_1_1875. Rhea 15580, 15577; KEGG R01080; MetaNetX MNXR105161.
- ITP + AMP ⇌ ADP + IDP in the cytosol. Adentylate kinase (ITP), encoded by lcl_NC_006958_1_prot_WP_003854403_1_537. Rhea 29869, 29870; MetaNetX MNXR95453.
- ATP + IDP → ITP + ADP in the cytosol. Nucleoside diphosphate kinase  ATPIDP (EC 2.7.4.6), encoded by lcl_NC_006958_1_prot_WP_003859294_1_2253. Rhea 30350, 30348; KEGG R00722; MetaNetX MNXR101941.
- H2O + ITP → Diphosphate + H+ + IMP in the cytosol. Nucleoside triphosphate pyrophosphorylase (itp) (EC 3.6.1.8, 3.6.1.9, 3.6.1.-), encoded by lcl_NC_006958_1_prot_WP_011015172_1_2380. Rhea 29399, 29400; KEGG R00720; MetaNetX MNXR102056.

Genes: lcl_NC_006958_1_prot_WP_003853648_1_2634, lcl_NC_006958_1_prot_WP_003862874_1_2627, lcl_NC_006958_1_prot_WP_003854403_1_537, lcl_NC_006958_1_prot_WP_011014514_1_1607, lcl_NC_006958_1_prot_WP_011013584_1_339, lcl_NC_006958_1_prot_WP_003862775_1_2685, lcl_NC_006958_1_prot_WP_011015403_1_2686, lcl_NC_006958_1_prot_WP_011015361_1_2640, lcl_NC_006958_1_prot_WP_011013935_1_837, lcl_NC_006958_1_prot_WP_003858249_1_691, lcl_NC_006958_1_prot_WP_011265608_1_688, lcl_NC_006958_1_prot_WP_003863574_1_721, lcl_NC_006958_1_prot_WP_011013386_1_96, lcl_NC_006958_1_prot_WP_011014308_1_1324, lcl_NC_006958_1_prot_WP_011014797_1_1875, lcl_NC_006958_1_prot_WP_003855988_1_1561, lcl_NC_006958_1_prot_WP_011014016_1_943, lcl_NC_006958_1_prot_WP_011014744_1_1804, lcl_NC_006958_1_prot_WP_011014877_1_1989, lcl_NC_006958_1_prot_WP_011265975_1_2464, lcl_NC_006958_1_prot_WP_011013761_1_588, lcl_NC_006958_1_prot_1142, lcl_NC_006958_1_prot_WP_011265777_1_1606, lcl_NC_006958_1_prot_WP_003856205_1_1427, lcl_NC_006958_1_prot_WP_006285928_1_2572, lcl_NC_006958_1_prot_WP_011013757_1_584, lcl_NC_006958_1_prot_WP_011013758_1_585, lcl_NC_006958_1_prot_WP_011015302_1_2554, lcl_NC_006958_1_prot_WP_011015421_1_2707, lcl_NC_006958_1_prot_WP_003859294_1_2253, lcl_NC_006958_1_prot_WP_011013325_1_23, lcl_NC_006958_1_prot_WP_011013569_1_324, lcl_NC_006958_1_prot_WP_011015172_1_2380, lcl_NC_006958_1_prot_WP_011015002_1_2157, lcl_NC_006958_1_prot_WP_011014410_1_1465, lcl_NC_006958_1_prot_WP_011015199_1_2420, lcl_NC_006958_1_prot_WP_004568167_1_950, lcl_NC_006958_1_prot_WP_011015320_1_2575, lcl_NC_006958_1_prot_WP_003863105_1_2479, lcl_NC_006958_1_prot_WP_003863129_1_2463, lcl_NC_006958_1_prot_WP_003863110_1_2476, lcl_NC_006958_1_prot_WP_003863118_1_2469, lcl_NC_006958_1_prot_WP_011015233_1_2468, lcl_NC_006958_1_prot_WP_003860060_1_916, lcl_NC_006958_1_prot_WP_011014873_1_1981, lcl_NC_006958_1_prot_WP_011015482_1_2779, lcl_NC_006958_1_prot_WP_042383447_1_2409, lcl_NC_006958_1_prot_WP_011015189_1_2404, lcl_NC_006958_1_prot_WP_003861174_1_2844, lcl_NC_006958_1_prot_WP_011013696_1_484, lcl_NC_006958_1_prot_WP_011013982_1_902, lcl_NC_006958_1_prot_WP_003857708_1_85, lcl_NC_006958_1_prot_WP_011013378_1_87, lcl_NC_006958_1_prot_WP_011013377_1_86, lcl_NC_006958_1_prot_WP_003857703_1_90, lcl_NC_006958_1_prot_WP_011013379_1_88, lcl_NC_006958_1_prot_WP_011013380_1_89, lcl_NC_006958_1_prot_WP_011013381_1_91, lcl_NC_006958_1_prot_WP_003854010_1_2470

Subsystem: G cgb00230